MNXR97844: Xenobiotic transport

Reaction: aflatoxin B1 exo-8,9-epoxide (MNXM8257) [side 1] = aflatoxin B1 exo-8,9-epoxide (MNXM8257) [side 2]
Mass and charge balanced. Transport between compartments.

The same reaction in each source database:
- BiGG EAFLATOXINte (Xenobiotic transport): 8,9 epxoy aflatoxin B1 [cytosol] = 8,9 epxoy aflatoxin B1 [extracellular]
- BiGG EX_eaflatoxin_e (8,9 epxoy aflatoxin B1 exchange): 8,9 epxoy aflatoxin B1 [model boundary] = 8,9 epxoy aflatoxin B1 [extracellular]
- VMH EAFLATOXINte: aflatoxin B1 exo-8,9-epoxide [extracellular] => aflatoxin B1 exo-8,9-epoxide [cytosol]
